Organism: Arabidopsis thaliana
Assembly: Heterotetramer

Components:
1. myo-inositol hexakisphosphate (CHEBI:17401), 1 copy
2. zinc(2+) (CHEBI:29105), 3 copies
3. TIR1 (Protein TRANSPORT INHIBITOR RESPONSE 1, UniProt Q570C0), 1 copy
4. CUL1 (Cullin-1, UniProt Q94AH6), 1 copy
5. SKP1B (SKP1-like protein 1B, UniProt Q9FHW7), 1 copy
6. RBX1B (RING-box protein 1b, UniProt Q9M2B0), 1 copy

Ligands: indole-3-acetic acid (IAA) (CHEBI:16411)
EC: 2.3.2.27
Evidence: biological system reconstruction evidence based on inference from background scientific knowledge used in manual assertion (ECO:0005547)
References: PMID 17410169, PMID 21554755

Complex: SCF(TIR1) ubiquitin ligase complex, variant CUL1-RBX1B-SKP1B
Complex Portal accession: CPX-1536
Also called: CRL1 complex; Cullin-RING Ligase 1 complex; Cullin-RING ubiquitin Ligase 1 complex; Cullin-Really Interesting New Gene E3 Ligase 1; Cullin-RING E3 ubiquitin ligase 1; SCF-TIR1 ubiquitin-ligase complex

SCF-TIR1 is a member of the SCF (Skp1-Cullin-F-box) E3 ubiquitin ligase family, which catalyse the last step of ubiquitination cascade, promoting transfer of ubiquitin from an E2 enzyme to form a covalent bond with a substrate lysine. It perceives auxin signal and degrades Aux/IAA transcription repressors.

Properties: CUL1 is elongated and functions as a scaffold in the complex. SKP1B binds to the N-terminal region of CUL1 and acts as an adapter recruiting the F-box protein TIR1 which binds to indole-3-acetic acid (IAA) and the substrate, Aux/IAA transcription repressors. RBX1B binds to the C-terminal cullin-homology domain of CUL1 and recruits E2 enzyme. The leucine-rich repeat domain of TIR1 contains an inositol hexakisphosphate co-factor and recognizes auxin and the Aux/IAA polypeptide substrate through a single surface pocket. Anchored to the base of the TIR1 pocket, auxin binds to a partially promiscuous site. Docked on top of auxin, the Aux/IAA substrate peptide occupies the rest of the TIR1 pocket and completely encloses the hormone-binding site. By filling in a hydrophobic cavity at the protein interface, auxin enhances the TIR1-substrate interactions by acting as a molecular glue.

Gene Ontology: response to auxin (GO:0009733); SCF ubiquitin ligase complex (GO:0019005); auxin-activated signaling pathway (GO:0009734)